MNXR172137: alcohol dehydrogenase (nicotinoprotein)

Reaction: 3-methylbutanol (MNXM1670) + N,N-dimethyl-4-nitrosoaniline (MNXM2697) = 3-methylbutanal (MNXM1711) + 4-(hydroxylamino)-N,N-dimethylaniline (MNXM2616)
Mass and charge balanced.
Compounds:
- 3-methylbutanol (MNXM1670; chebi:15837), C5H12O, charge 0, SMILES CC(C)CCO
- N,N-dimethyl-4-nitrosoaniline (MNXM2697; chebi:59990), C8H10N2O, charge 0, SMILES CN(C)C1=CC=C(N=O)C=C1
- 3-methylbutanal (MNXM1711; chebi:16638), C5H10O, charge 0, SMILES CC(C)CC=O
- 4-(hydroxylamino)-N,N-dimethylaniline (MNXM2616; chebi:59991), C8H12N2O, charge 0, SMILES CN(C)C1=CC=C(NO)C=C1
EC numbers: 1.1.99.36 (alcohol dehydrogenase (nicotinoprotein))

The same reaction in each source database:
- SABIO-RK 14247: 3-Methylbutanol + N,N-Dimethyl-4-nitrosoaniline = 3-Methylbutanal + 4-(Hydroxylamino)-N,N-dimethylaniline
